Organism: Homo sapiens

Regulation collected from pathway and interaction resources:
- CDK4 (Cyclin-dependent kinase 4) acts on [this gene product] [PhosphoSite; PMID 23874397, 31395606]
- HSP90AA1 (Heat shock protein HSP 90-alpha) activates [this gene product] [SIGNOR; PMID 27353360]
- HSP90AB1 (Heat shock protein HSP 90-beta) activates [this gene product] [SIGNOR; PMID 27353360]
- HSPA1A (Heat shock 70 kDa protein 1A) activates [this gene product] [SIGNOR; PMID 27353360]
- ULK1 (Serine/threonine-protein kinase ULK1) acts on [this gene product] [PhosphoSite; PMID 25126726]
- Signalling regulators without a cited paper, each acts on [this gene product]: PRKAA2 [iPTMnet]
- Signalling regulators without a cited paper, each activates [this gene product]: SLC3A2+SLC7A5 [KEGG-MEDICUS]
- FOXP3 (Forkhead box protein P3) regulates transcription of [this gene product] [HTRIdb; PMID 20554955]
- Small molecules without a cited paper, each acts on [this gene product]: 5284616, 6442177 [CancerDrugsDB]
- Phosphorylation at Ser62 by CDK4 [PhosphoSite]
- Phosphorylation at Ser73 by CDK4 [PhosphoSite]
- Phosphorylation at Ser406 by ULK1 [PhosphoSite]
- Phosphorylation at Ser537 by ULK1 [PhosphoSite]
- Phosphorylation at Ser542 by ULK1 [PhosphoSite]
- Phosphorylation at Ser571 by CDK4 [PhosphoSite]
- Binding partners, no direction known: FNIP1 [DIP, HINT; PMID 17028174, 18403135, 27353360]; FNIP2 [HINT, IntAct, KEGG; PMID 18403135, 31672913, 31704029, 36103527]

Intercellular roles and location: intracellular
NetPath pathways: Thymic stromal lymphopoietin (TSLP)

Target: FLCN
Identifier: Q8NFG4
Protein name: Folliculin